Organism: Paracidovorax citrulli (strain AAC00-1) (Acidovorax citrulli)

Sub-pathway: sn-glycerol 3-phosphate from glycerol
Step 1 of 1: Glycerol kinase, gene glpK (Aave_0602), UniProt A1TJR8, EC 2.7.1.30
  glycerol + ATP = sn-glycerol 3-phosphate + ADP + H(+) [RHEA:21644]
  Regulation: Inhibited by fructose 1,6-bisphosphate (FBP).
  Function: Key enzyme in the regulation of glycerol uptake and metabolism. Catalyzes the phosphorylation of glycerol to yield sn-glycerol 3-phosphate.
  Evidence for the pathway: by sequence model

Pathway: glycerol degradation via glycerol kinase pathway (polyol metabolism) in Paracidovorax citrulli (strain AAC00-1) (Acidovorax citrulli).
